Pathway figure: The ubiquitin-activating enzyme, UBA1, as a novel therapeutic target for AML
Paper: The ubiquitin-activating enzyme, UBA1, as a novel therapeutic target for AML. Samir H. Barghout, et al. Oncotarget. 2018 Sep 28;9(76):34198-34199. PMC6188141, F1

Caption: Endoplasmic reticulum-associated degradation mediated by the UPS is known to rid the cells of misfolded proteins, whose accumulation would otherwise induce proteotoxic stress, unfolded protein response and ultimately cell death after sustained disruption. Ubiquitylation is also involved in regulating DNA repair and other signaling pathways such as the NF-κB pathway. Three examples of the different ubiquitylation patterns are depicted in the diagram: mono-ubiquitin, Lys48- (K48)- and Lys63 (K63)-linked polyubiquitin chains. UBA1, NAE and the proteasome are targeted by TAK-243, pevonedistat and bortezomib, respectively.
